IRF4: innate immunity interactions
Curated in InnateDB. Organism: Homo sapiens.

APOBEC3F interacts with IRF4 (transcriptional regulation; APOBEC3F dna). chromatin immunoprecipitation assay, T cell, T-lymphoblastic leukemia cell line, PMID 21078663
B2M physically interacts with IRF4 (physical interaction; B2M dna). electrophoretic mobility shift assay, monocyte, peripheral blood, PMID 12480693; electrophoretic mobility supershift assay, B cell, PMID 12480693
CD68 interacts with IRF4 (physical association; CD68 dna). unspecified method, PMID 16272311; chromatin immunoprecipitation assays, lymphocyte, Burkitt lymphoma cell line, PMID 12676954
CDK6 interacts with IRF4 (physical association; CDK6 dna). chromatin immunoprecipitation assays, B cell, myeloma cell line, PMID 18568025
CIITA interacts with IRF4 (physical association; CIITA dna). chromatin immunoprecipitation assay, dendritic cell, monocyte-derived dendritic cell, PMID 21216962
CIITA interacts with IRF4 (transcriptional regulation; CIITA dna). chromatin immunoprecipitation assays, lymphocyte, Burkitt lymphoma cell line, PMID 15242870
Complex of 3 interactors (physical association). electrophoretic mobility supershift assay, T cell, leukemia cell line, PMID 12218129
Complex of 4 interactors (physical association; IRF8 dna, ISG15 dna). electrophoretic mobility shift assay, PMID 12055236
Complex of 9 interactors (physical association). anti tag coimmunoprecipitation, epithelial cell, embryonic kidney cell line, PMID 21903422
ELL2 interacts with IRF4 (physical association; ELL2 dna). chromatin immunoprecipitation assays, B cell, myeloma cell line, PMID 18568025
FCER2 interacts with IRF4 (physical association; FCER2 dna). electrophoretic mobility supershift assay, B cell, plasmacytoma cell line, PMID 11342629
FCER2 interacts with IRF4 (transcriptional regulation; FCER2 dna). electrophoretic mobility supershift assay, lymphocyte, Burkitt lymphoma cell line, PMID 10601358
FKBP4 interacts with IRF4 (physical association). two hybrid, PMID 10714679; anti tag coimmunoprecipitation, fibroblast, kidney, PMID 10714679; anti bait coimmunoprecipitation, T cell, leukemia cell line, PMID 10714679; affinity chromatography technology, PMID 10714679
IL4 interacts with IRF4 (transcriptional regulation). electrophoretic mobility supershift assay, lymphocyte, T-lymphoblastic leukemia cell line, PMID 12374808
IRF4 interacts with BCL6 (physical association). pull down, lymphocyte, Burkitt lymphoma cell line, PMID 10601358; anti bait coimmunoprecipitation, lymphocyte, Burkitt lymphoma cell line, PMID 10601358; pull down, lymphocyte, Burkitt lymphoma cell line, PMID 11342629; affinity chromatography technology, PMID 10601358
IRF4 interacts with BCL6 (transcriptional regulation). chromatin immunoprecipitation assays, B cell, plasmacytoma cell line, PMID 17785208
IRF4 interacts with CANX (physical association; CANX dna). chromatin immunoprecipitation assays, B cell, myeloma cell line, PMID 18568025
IRF4 interacts with CCNC (physical association; CCNC dna). chromatin immunoprecipitation assays, B cell, myeloma cell line, PMID 18568025
IRF4 interacts with CEBPB (physical association; IRF4 dna). chromatin immunoprecipitation assays, lymphocyte, myeloma cell line, PMID 19717648
IRF4 interacts with DEF6 (physical association). two hybrid, PMID 12651066
IRF4 interacts with IL12A (physical association; IL12A dna). affinity chromatography technology, monocyte, blood, PMID 19164128
IRF4 interacts with IL1B (physical association; IL1B dna). chromatin immunoprecipitation assays, monocyte, peripheral blood, PMID 12676954
IRF4 interacts with ISG15 (physical association; ISG15 dna). unspecified method, PMID 12055236; electrophoretic mobility supershift assay, fibroblast, kidney, PMID 10714679; electrophoretic mobility supershift assay, monocyte, histiocytic lymphoma cell, PMID 12055236
IRF4 interacts with MYD88 (physical association). anti tag coimmunoprecipitation, embryonic kidney cell line, PMID 18188453; coimmunoprecipitation, myeloid dendritic cell, PMID 24670424; proximity ligation assay, myeloid dendritic cell, PMID 24670424; fluorescent resonance energy transfer, epithelial cell, embryonic kidney cell line, PMID 16236719; unspecified method, epithelial cell, embryonic kidney cell line, PMID 16236719; coimmunoprecipitation, epithelial cell, embryonic kidney cell line, PMID 16236719
IRF4 interacts with MYD88 (physical association; IRF4 dna). anti tag coimmunoprecipitation, embryonic kidney cell line, PMID 18188453; coimmunoprecipitation, myeloid dendritic cell, PMID 24670424; proximity ligation assay, myeloid dendritic cell, PMID 24670424; fluorescent resonance energy transfer, epithelial cell, embryonic kidney cell line, PMID 16236719; unspecified method, epithelial cell, embryonic kidney cell line, PMID 16236719; coimmunoprecipitation, epithelial cell, embryonic kidney cell line, PMID 16236719
IRF4 interacts with NFATC2 (physical association). unspecified method, PMID 12218129; electrophoretic mobility supershift assay, T cell, leukemia cell line, PMID 12218129; chromatin immunoprecipitation assays, T cell, leukemia cell line, PMID 12218129
IRF4 interacts with PIM2 (physical association; PIM2 dna). chromatin immunoprecipitation assays, B cell, myeloma cell line, PMID 18568025
IRF4 interacts with PRDM1 (transcriptional regulation; PRDM1 dna). chromatin immunoprecipitation assays, B cell, myeloma cell line, PMID 18568025
IRF4 interacts with Prdm1 (physical association). pull down, kidney cell line, PMID 11342629; affinity chromatography technology, PMID 11342629
IRF4 interacts with RELA (physical association). affinity chromatography technology, dendritic cell, PMID 16272311; unspecified method, PMID 16272311
IRF4 interacts with RELA (transcriptional regulation). chromatin immunoprecipitation assays, B cell, ascites, PMID 17785208; electrophoretic mobility supershift assay, B cell, ascites, PMID 17785208
IRF4 interacts with RELB (physical association). affinity chromatography technology, dendritic cell, PMID 16272311; unspecified method, PMID 16272311
IRF4 interacts with RIPK2 (physical association). anti tag coimmunoprecipitation, embryonic kidney cell line, PMID 18188453; coimmunoprecipitation, myeloid dendritic cell, PMID 24670424; proximity ligation assay, myeloid dendritic cell, PMID 24670424
IRF4 interacts with RIPK2 (physical association; IRF4 dna). anti tag coimmunoprecipitation, embryonic kidney cell line, PMID 18188453; coimmunoprecipitation, myeloid dendritic cell, PMID 24670424; proximity ligation assay, myeloid dendritic cell, PMID 24670424
IRF4 interacts with SCD (transcriptional regulation; SCD dna). chromatin immunoprecipitation assays, B cell, myeloma cell line, PMID 18568025
IRF4 interacts with STAG2 (physical association; STAG2 dna). chromatin immunoprecipitation assays, B cell, myeloma cell line, PMID 18568025
IRF4 interacts with STAT4 (physical association). affinity chromatography technology, dendritic cell, PMID 16272311; chromatin immunoprecipitation assays, dendritic cell, PMID 16272311; unspecified method, PMID 16272311; electrophoretic mobility supershift assay, natural killer cell, lymphoma cell line, PMID 14581002; affinity chromatography technology, natural killer cell, lymphoma cell line, PMID 14581002
IRF4 interacts with Sfpi1 (physical association). electrophoretic mobility shift assay, PMID 10586038
IRF4 interacts with TLR4 (physical association; TLR4 dna). chromatin immunoprecipitation assays, monocyte, peripheral blood, PMID 12676954
IRF4 interacts with TRAF6 (physical association). anti tag coimmunoprecipitation, embryonic kidney cell line, PMID 18188453; coimmunoprecipitation, myeloid dendritic cell, PMID 24670424; proximity ligation assay, myeloid dendritic cell, PMID 24670424
IRF4 interacts with TRAF6 (physical association; IRF4 dna). anti tag coimmunoprecipitation, embryonic kidney cell line, PMID 18188453; coimmunoprecipitation, myeloid dendritic cell, PMID 24670424; proximity ligation assay, myeloid dendritic cell, PMID 24670424
IRF4 physically associates with IRF4 (physical association). affinity chromatography technology, dendritic cell, PMID 16272311; unspecified method, PMID 16272311; chromatin immunoprecipitation assays, B cell, myeloma cell line, PMID 18568025
IRF4 physically associates with IRF4 (physical association). anti tag coimmunoprecipitation, kidney cell line, PMID 17785208
IRF4 physically interacts with IL1B (physical interaction; IL1B dna). chromatin immunoprecipitation assays, monocyte, monocytic leukemia cell line, PMID 18566416
MS4A1 interacts with IRF4 (physical association; MS4A1 dna). chromatin immunoprecipitation assays, lymphocyte, Burkitt lymphoma cell line, PMID 12676954
MYC interacts with IRF4 (physical association). chromatin immunoprecipitation assays, B cell, myeloma cell line, PMID 18568025
MYC interacts with IRF4 (transcriptional regulation). chromatin immunoprecipitation assays, B cell, myeloma cell line, PMID 18568025
NFKB1 interacts with IRF4 (physical association). affinity chromatography technology, dendritic cell, PMID 16272311; chromatin immunoprecipitation assays, T cell, leukemia cell line, PMID 12218129
NFKB1 interacts with IRF4 (transcriptional regulation). chromatin immunoprecipitation assays, B cell, ascites, PMID 17785208; electrophoretic mobility supershift assay, B cell, ascites, PMID 17785208
REL interacts with IRF4 (physical association). affinity chromatography technology, dendritic cell, PMID 16272311; unspecified method, PMID 16272311; chromatin immunoprecipitation assays, T cell, leukemia cell line, PMID 12218129
SP1 interacts with IRF4 (physical association). unspecified method, PMID 15261457; unspecified method, PMID 12218129; chromatin immunoprecipitation assays, T cell, leukemia cell line, PMID 12218129
SPI1 interacts with IRF4 (physical association). affinity chromatography technology, dendritic cell, PMID 16272311; chromatin immunoprecipitation assays, dendritic cell, PMID 16272311; unspecified method, PMID 16272311
SQLE interacts with IRF4 (transcriptional regulation; SQLE dna). chromatin immunoprecipitation assays, B cell, myeloma cell line, PMID 18568025
STAT6 interacts with IRF4 (physical association). affinity chromatography technology, dendritic cell, PMID 16272311; chromatin immunoprecipitation assays, dendritic cell, PMID 16272311; unspecified method, PMID 16272311
STAT6 interacts with IRF4 (physical association). pull down, lymphocyte, Burkitt lymphoma cell line, PMID 10601358; anti bait coimmunoprecipitation, lymphocyte, Burkitt lymphoma cell line, PMID 10601358; affinity chromatography technology, PMID 10601358
SUB1 interacts with IRF4 (physical association; SUB1 dna). chromatin immunoprecipitation assays, B cell, myeloma cell line, PMID 18568025